geranylgeraniol
Rattus norvegicus, Comparative Toxicogenomics Database, MeSH C017338

Interactions in context:
- geranylgeraniol inhibits the reaction [Atorvastatin results in increased expression of [ITGA2 protein binds to ITGB1 protein]] (PMID 12500026)
- geranylgeraniol inhibits the reaction [Pravastatin results in increased expression of [ITGA2 protein binds to ITGB1 protein]] (PMID 12500026)
- geranylgeraniol inhibits the reaction [Simvastatin inhibits the reaction [Phenylephrine results in increased phosphorylation of PPP1R12A protein]] (PMID 24449418)
- geranylgeraniol inhibits the reaction [Simvastatin inhibits the reaction [Phenylephrine results in increased phosphorylation of PPP1R14A protein]] (PMID 24449418)
- geranylgeraniol inhibits the reaction [Lovastatin affects the localization of RHOA protein] (PMID 9398081)
- geranylgeraniol inhibits the reaction [Simvastatin inhibits the reaction [Phenylephrine results in increased activity of RHOA protein]] (PMID 24449418)

Effects on cell and tissue processes:
- geranylgeraniol inhibits the reaction [Lovastatin results in increased apoptotic process], in Kidney Glomerulus, Mesangial Cells, Cells, Cultured (PMID 9398081)
- geranylgeraniol inhibits the reaction [Risedronic Acid results in increased apoptotic process], in Myoblasts, Skeletal, Cell Line (PMID 19505369)
- geranylgeraniol inhibits the reaction [[Atorvastatin results in increased positive regulation of cell adhesion mediated by integrin] which results in increased collagen binding involved in cell-matrix adhesion], in Aorta, Muscle, Smooth, Vascular, Cells, Cultured (PMID 12500026)
- geranylgeraniol inhibits the reaction [[Pravastatin results in increased positive regulation of cell adhesion mediated by integrin] which results in increased collagen binding involved in cell-matrix adhesion], in Aorta, Muscle, Smooth, Vascular, Cells, Cultured (PMID 12500026)
- geranylgeraniol results in decreased isoprenoid biosynthetic process, in Aorta, Muscle, Smooth, Vascular, Cells, Cultured (PMID 12500026)
- geranylgeraniol inhibits the reaction [Simvastatin results in increased negative regulation of cell population proliferation], in Arteries, Muscle, Smooth, Vascular, Cells, Cultured (PMID 8216498)
- geranylgeraniol inhibits the reaction [Atorvastatin results in increased positive regulation of cell adhesion mediated by integrin], in Aorta, Muscle, Smooth, Vascular, Cells, Cultured (PMID 12500026)
- geranylgeraniol inhibits the reaction [Pravastatin results in increased positive regulation of cell adhesion mediated by integrin], in Aorta, Muscle, Smooth, Vascular, Cells, Cultured (PMID 12500026)
- geranylgeraniol inhibits the reaction [Atorvastatin results in increased positive regulation of smooth muscle cell-matrix adhesion], in Aorta, Muscle, Smooth, Vascular, Cells, Cultured (PMID 12500026)
- geranylgeraniol inhibits the reaction [Pravastatin results in increased positive regulation of smooth muscle cell-matrix adhesion], in Aorta, Muscle, Smooth, Vascular, Cells, Cultured (PMID 12500026)
- geranylgeraniol inhibits the reaction [Simvastatin inhibits the reaction [3-Pyridinecarboxylic acid, 1,4-dihydro-2,6-dimethyl-5-nitro-4-(2-(trifluoromethyl)phenyl)-, Methyl ester results in increased regulation of vascular associated smooth muscle contraction]], in Aorta (PMID 24449418)
